MNXR162267: Phospholipase A1 phosphatidylethanolamine n C181 periplasm

Reaction: Phosphatidylethanolamine (dioctadec-11-enoyl, n-C18:1) (MNXM2150) + H2O (WATER) = 2-Acyl-sn-glycero-3-phosphoethanolamine (n-C18:1) (MNXM3449) + vaccenic acid (MNXM739463)
Mass and charge balanced.

The same reaction in each source database:
- BiGG PLIPA1E181d11pp (Phospholipase A1 phosphatidylethanolamine n C181 periplasm): 2-Acyl-sn-glycero-3-phosphoethanolamine (n-C18:1) + H+ + Vaccenic acid = H2O H2O + Phosphatidylethanolamine (dioctadec-11-enoyl, n-C18:1)
